Organism: Homo sapiens

Causal relations, from stimulus to outcome:
CREB1 up-regulates Proliferation (phenotype) (indirect).
  Evidence (PMID 20660310; Mus musculus, lung): Beta-catenin/CBP-driven transcription is critical for maintenance of an undifferentiated/proliferative state

PRKACA (cAMP-dependent protein kinase catalytic subunit alpha) down-regulates CASP9 by phosphorylation at Ser183 (GLRTRTGsNIDCEKL), Ser99 (NRQAAKLsKPTLENL), Ser195 (EKLRRRFsSLHFMVE).
  Evidence (PMID 15703181; Homo sapiens): We show that protein kinase a inhibits activation of caspase-9 and caspase-3 downstream of cytochrome c in xenopus egg extracts and in a human cell-free system. Protein kinase a directly phosphorylates human caspase-9 at serines 99, 183, and 195.

PRKACA up-regulates NfKb-p65/p50 (complex) by phosphorylation.
  Evidence (PMID 17959673; Homo sapiens): In this study, we demonstrate that the phosphorylation of p50 and p65 by the catalytic subunit of protein kinase a (pkac) is essential for nf-kappab dna binding and transactivation activity. treatment with h89 and knockdown of pkac in cells led to the inhibition of phosphorylation at p50 ser(337) and p65 ser(276) and loss of dna binding by nf-kappab.
  Evidence (PMID 9660950; Homo sapiens): The transcriptional activity of nf-kappa b is stimulated upon phosphorylation of its p65 subunit on serine 276 by protein kinase a (pka).

PRKACA down-regulates the activity of MAVS by phosphorylation.
  Evidence (PMID 28934360; Homo sapiens): Mutagenesis indicated that PKACalpha phosphorylated wild-type VISA and the VISA mutants VISA (S100A), VISA (T234A) and VISA (S238A) but not VISA (T54A) (XREF_FIG, panel C). We found that PKACalpha caused degradation of wild-type VISA but not VISA (T54A) or VISA (K7/500R), in which either the PKACs mediated phosphorylation or MARCH5 mediated K48 linked polyubiquitination residues are mutated (XREF_FIG, panel G).

PRKACA up-regulates the activity of CREB1 by phosphorylation at Ser119 (EILSRRPsYRKILND).
  Evidence (PMID 8336722; Rattus norvegicus, PC-12 cell): The degree of CREB phosphorylation, assessed with antiserum specific for CREB phosphorylated at Ser-133, correlated with the amount of PKA liberated. The time course of phosphorylation closely paralleled the nuclear entry of the catalytic subun
  Evidence (PMID 15568017; Mus musculus, embryonic cell line): Using a combination of in vitro explant assays, mutant analysis and gene delivery into mouse embryos cultured ex vivo, we demonstrate that adenylyl cyclase signalling via PKA and its target transcription factor CREB are required for WNT-directed myogenic gene expression.
  Evidence (PMID 21902831; Homo sapiens, skeletal muscle): Phosphorylation of CREB by PKA allows it to initiate the transcription of genes that contain a CRE element, two of which are PAX3 and MYF5.
  Evidence (PMID 15568017; Mus musculus, myotome): We demonstrate that adenylyl cyclase signalling via PKA and its target transcription factor CREB are required for Wnt-directed myogenic gene expression.

PRKACA down-regulates the activity of BAD by phosphorylation at Ser75 (EIRSRHSsYPAGTED), Ser99 (PFRGRSRsAPPNLWA), Ser118 (GRELRRMsDEFVDSF).
  Evidence (PMID 10230394; Homo sapiens): Phosphorylation and inactivation of BAD by mitochondria-anchored protein kinase A Collectively, these results implicate PKA as the principal mitochondria-based S112 kinase.
  Evidence (PMID 10949026; in vitro): Survival factors, acting through kinases such as Akt and PKA, induce endogenous BAD phosphorylation at two evolutionarily conserved sites, Ser-112 and Ser-136, which leads to the translocation of BAD from the mitochondria to the cytoplasm and the inhibition of BAD-dependent death
  Evidence (PMID 10880354; Chlorocebus aethiops, COS-7 cell): Ser(155) is phosphorylated preferentially by PKA in vitro and is the only residue in BAD that becomes phosphorylated when cells are exposed to cAMP-elevating agents. The phosphorylation of BAD at Ser(155) prevents it from binding to Bcl-X(L) and promotes its interaction with 14-3-3 proteins.

PRKACA down-regulates BAD by phosphorylation at Ser99 (PFRGRSRsAPPNLWA), Ser75 (EIRSRHSsYPAGTED), Ser118 (GRELRRMsDEFVDSF).
  Evidence (PMID 10949026; Homo sapiens): Ser-155 is the major phosphoacceptor site for pka on bad, but that pka also phosphorylates ser-112 and ser-136. Phosphorylated bad appears to be the inactive moiety. These results implicate pkac as the candidate kinase for s112 phosphorylation in vivo.
  Evidence (PMID 10230394; Homo sapiens): Ser-155 is the major phosphoacceptor site for pka on bad, but that pka also phosphorylates ser-112 and ser-136. Phosphorylated bad appears to be the inactive moiety. These results implicate pkac as the candidate kinase for s112 phosphorylation in vivo.
  Evidence (PMID 18794113; Homo sapiens): Ser-155 is the major phosphoacceptor site for pka on bad, but that pka also phosphorylates ser-112 and ser-136. Phosphorylated bad appears to be the inactive moiety. These results implicate pkac as the candidate kinase for s112 phosphorylation in vivo.

PRKACA down-regulates the activity of RAF1 by phosphorylation at Ser259 (SQRQRSTsTPNVHMV), Ser621 (PKINRSAsEPSLHRA), Ser43 (FGYQRRAsDDGKLTD), Ser233 (VSSQHRYsTPHAFTF).
  Evidence (PMID 12801936; Chlorocebus aethiops, COS cell): Protein kinase A blocks Raf-1 activity by stimulating 14-3-3 binding and blocking Raf-1 interaction with Ras. Cyclic AMP (cAMP) blocks Raf-1 activation by stimulating its phosphorylation on serine 43 (Ser43), serine 233 (Ser233), and serine 259 (Ser259).
  Evidence (PMID 11971957; Homo sapiens): We have mapped all camp-induced phosphorylation sites in raf-1, showing that serines 43, 259, and 621 are phosphorylated by pka in vitro and induced by camp in vivo

PRKACA down-regulates RAF1 by phosphorylation at Ser43 (FGYQRRAsDDGKLTD), Ser259 (SQRQRSTsTPNVHMV).
  Evidence (PMID 11971957; Homo sapiens): Serine 43 phosphorylation decreased the binding to ras in serum-starved but not in mitogen-stimulated cells. However, the kinase activity of a rafs43a mutant was fully inhibited by pka.
  Evidence (PMID 11971957; Homo sapiens): Serines 43, 259, and 621 are phosphorylated by PKA in vitro and induced by cAMP in vivo.cAMP increased Raf-1 serine 259 phosphorylation in a PKA-dependent manner with kinetics that correlated with ERK deactivation.

PRKACA up-regulates the activity of PARP1 by phosphorylation at Ser785 (LRGGSDDsSKDPIDV), Ser465 (FLQDVSAsTKSLQEL), Ser782 (YSLLRGGsDDSSKDP).
  Evidence (PMID 25069723; Homo sapiens, U-937 cell): In the presence of cAMP, recombinant PKA directly phosphorylated recombinant PARP1 on serines 465 (in the automodification domain) and 782 and 785 (both in the catalytic domain).

PRKACA up-regulates FLNA by phosphorylation at Ser2152 (TRRRRAPsVANVGSH).
  Evidence (PMID 15228085; Homo sapiens): Site-directed mutagenesis analysis indicated that serine 2152 is the unique substrate in the c-terminal region of abp for endogenously activated pka.

XBP1 (X-box-binding protein 1) down-regulates Unfolded_Proteins (stimulus) (indirect).
  Evidence (PMID 15598891; Homo sapiens): ATF6 and XBP1 are transcription factors activated specifically in response to endoplasmic reticulum (ER) stress. Three cis-acting elements capable of binding to ATF6, XBP1 or both have been identified to date, namely ER stress-response element (ERSE), unfolded protein response element (UPRE) and ERSE-II. ERSE controls the expression of ER-localized molecular chaperones such as BiP that can refold unfolded proteins in the ER; transcription from ERSE is fully activated by ATF6 even in the absence of XBP1. In contrast, transcription from UPRE depends solely on XBP1 and it has been suggested that UPRE may control the expression of components of the ER-associated degradation system that can degrade unfolded proteins in the ER.

TNFRSF1A (Tumor necrosis factor receptor superfamily member 1A) destabilizes NFKBIA (indirect).
  Evidence (PMID 21232017; Mus musculus, MEF cell, macrophage): Tnfr1-induced phosforylation and degradarionn of ikb are almost completely abolished in tradd-deficient mefs,these hallmarks of classical nf-kn signaling are only attenuated in tradd-deficient macrophage.

TNFRSF1A up-regulates the activity of TRADD by binding.
  Evidence (PMID 11502070; Homo sapiens): The death domain of tnfrsf1a provides a novel molecular interface that interacts specifically with the death domain of tradd.
  Evidence (PMID 7758105; Homo sapiens, HEK-293 cell): We have identified a novel 34 kda protein, designated tradd, that specifically interacts with an intracellular domain of tnfr1 tradd interacts with the death domain of tnfrsf1a to initiate distinct signaling cascades for two of the most important biological activities of tnf, nf-kb activation and programmed cell death tradd, a novel protein that specifically interacts with the death domain of tnfr1 and activates signaling pathways for both of these activities when overexpressed.
  Evidence (PMID 21232017; Mus musculus, MEF cell, macrophage): TRADD and RIP1 contain a C‐terminal death domain which mediates binding to the death domain of TNFR1. Upon association with ligated TNFR1, TRADD further recruits the adapter protein TRAF2 via its N‐terminal TRAF‐binding domain

JAK1 (Tyrosine-protein kinase JAK1) up-regulates TYK2 by phosphorylation at Tyr1054 (AVPEGHEyYRVREDG), Tyr1055 (VPEGHEYyRVREDGD).
  Evidence (PMID 30029643; Homo sapiens, keratinocyte): Since Jak-STAT pathway primarily activated in IL-15-me- diated cell proliferation, we tested whether it is also participates in IL-15-mediated proliferation of FAPs. Interestingly, we found the expression of phospho-Jak3 and phospho-Tyk2, as well as their downstream, phospho- STAT3 and phospho-STAT5, was significantly upregulated
  Evidence (PMID 8702790; Homo sapiens): These results indicate that tyk2 is activated by phosphorylation on tyr-1054 and/or tyr-1055 and that this phosphorylation requires another kinase, most likely jak1.

JAK1 up-regulates the activity of RIPK1 by phosphorylation at Tyr384 (KLQDEANyHLYGSRM).
  Evidence (PMID 36329033; Homo sapiens): In addition , our results suggest JAK1 could be recruited to TNF-RSC to modulate RIPK1 activity . In this study, we show that non-receptor tyrosine kinases JAK1 and SRC could phosphorylate RIPK1 on tyrosine 384 (Y384) in human RIPK1 (Y383 in mouse RIPK1), and serve as essential regulators of RIPK1 in the TNFR1 signaling pathway.

JAK1 up-regulates the activity of EIF2AK3 by phosphorylation at Tyr619 (NKVDDCNyAIKRIRL), Tyr585 (NDIKNSGyISRYLTD).
  Evidence (PMID 25113558; Mus musculus, astrocyte): JAK1 interacts with and phosphorylates PERK. PERK-dependent activation of JAK1 and STAT3 contributes to endoplasmic reticulum stress-induced inflammation. Similarly, PERK is associated with and phosphorylated by JAK1 at Y585 and Y619 (and possibly other JAKs) during ER stress, resulting in PERK- and JAK1-dependent activation of STAT3.

JAK1 up-regulates the activity of ISGF3 complex (complex) by phosphorylation.
  Evidence (PMID 15120645; Homo sapiens): Despite signaling through distinct receptor complexes, type I IFNs and IFN-lambda activate similar signaling events and biological activities, consistent with their common ability to mediate an antiviral state in cells (Fig. 6). In both cases, receptor engagement leads via the activation of the Jak kinases Jak1 and Tyk2 to the activation of the IFN-stimulated gene factor 3 (ISGF3) transcription complex, composed of latent transcriptional factors of the Signal Transducers and Activators of Transcription (STAT) family, Stat1 and Stat2, and of the interferon regulatory factor (IRF) IRF9 (ISGF3g or p48).

NFKBIA (NF-kappa-B inhibitor alpha) down-regulates the activity of NfKb-p65/p50 (complex) by binding.
  Evidence (PMID 9914500; Homo sapiens): In nonstimulated cells, nf-kappab is present in the cytosol where it is complexed to its inhibitor ikappab however, we found that only one of the activities, namely the ikk1/2 complex, exists as a pre-assembled kinase-substrate complex in which the ikks are directly or indirectly associated with several nf-kappab-related and ikappab-related proteins: rela, relb, crel, p100, p105, ikappa balpha, ikappa bbeta and ikappa bepsilon.
  Evidence (PMID 1340770; Homo sapiens): Nf-kappa b is an inducible transcription factor comprised of a 50-kd (p50) and a 65-kd (p65) subunit. Induction of nf-kappa b activity, which is a critical event in many signal transduction pathways, involves release from a cytoplasmic inhibitory protein, i kappa b, followed by translocation of the active transcription factor complex into the nucleus. we demonstrate by in vitro and in vivo methods that the recently cloned i kappa b/mad-3 interacts with both the p50 and p65 subunits of nf-kappa b

TYK2 (Non-receptor tyrosine-protein kinase TYK2) up-regulates the activity of TYK2 by phosphorylation at Tyr1054 (AVPEGHEyYRVREDG), Tyr1055 (VPEGHEYyRVREDGD).
  Evidence (PMID 8702790; Homo sapiens, fibroblast): These results indicate that tyk2 is activated by phosphorylation on tyr-1054 and/or tyr-1055The K930R mutant, bearing a mutation in the ATP binding site, is catalytically inactive (Fig. 3B, lanes 5 and 6). This protein is not basally phosphorylated, while the wt and the Y1054F/Y1055F proteins are (Fig. 3A), suggesting that autophosphorylation is responsible for the basal level of phosphorylation.

TYK2 up-regulates the activity of ISGF3 complex (complex) by phosphorylation.
  Evidence (PMID 15120645; Homo sapiens): Despite signaling through distinct receptor complexes, type I IFNs and IFN-lambda activate similar signaling events and biological activities, consistent with their common ability to mediate an antiviral state in cells (Fig. 6). In both cases, receptor engagement leads via the activation of the Jak kinases Jak1 and Tyk2 to the activation of the IFN-stimulated gene factor 3 (ISGF3) transcription complex, composed of latent transcriptional factors of the Signal Transducers and Activators of Transcription (STAT) family, Stat1 and Stat2, and of the interferon regulatory factor (IRF) IRF9 (ISGF3g or p48).

DDIT3 (DNA damage-inducible transcript 3 protein) up-regulates Apoptosis (phenotype) (indirect).
  Evidence (PMID 31226023; Homo sapiens): ATF4 also induces another bZIP protein C/EBP-homologous protein (CHOP), which is responsible for triggering apoptosis in cells under prolonged ER stress. ATF4 and CHOP further induce growth arrest and DNA damage–inducible protein 34 (GADD34),a regulatory subunit of protein phosphatase 1 (PP1) that dephosphorylates eIF2α. This negative feedback mechanism enables protein synthesis to resume after resolution of ER stress.

DDIT3 increases the expression of PPP1R15A by transcriptional regulation.
  Evidence (PMID 31226023; Homo sapiens): ATF4 also induces another bZIP protein C/EBP-homologous protein (CHOP), which is responsible for triggering apoptosis in cells under prolonged ER stress. ATF4 and CHOP further induce growth arrest and DNA damage–inducible protein 34 (GADD34),a regulatory subunit of protein phosphatase 1 (PP1) that dephosphorylates eIF2α. This negative feedback mechanism enables protein synthesis to resume after resolution of ER stress.

CASP3 (Caspase-3) up-regulates Apoptosis (phenotype) (indirect).
  Evidence (PMID 14585074; Homo sapiens): Caspase-3 is responsible for apoptosis execution

CASP3 up-regulates the activity of CASP9 by cleavage at Asp330 (LRTFDQLdAISSLPT).
  Evidence (PMID 15657060; Homo sapiens, U-937 cell): In turn, casp3 directs feedback cleavage of casp9 at asp-330 to generate p37 and p10 subunits.
  Evidence (PMID 14585074; Homo sapiens): Active caspase-3 itself is able to process its upstream , caspase-8 and caspase-9, establishing a self-amplifying loop of caspase activation

CASP3 down-regulates the activity of AKT (protein family) by cleavage.
  Evidence (PMID 10579725; in vitro): P53 can inhibit the survival function of integrins by inducing the caspase-dependent cleavage and inactivation of the serine/threonine kinase akt/pkb;the involvement of caspase 3 in akt/pkb regulation was indicated by the ability of z-devd-fmk, a caspase 3 inhibitor, to block the alpha6beta4-associated reduction in akt/pkb levels in vivo, and by the ability of recombinant caspase 3 to promote the cleavage of akt/pkb in vitro

CASP3 stabilizes NFKBIA by cleavage.
  Evidence (PMID 9367996; in vitro): The cell-death protease cpp32 (caspase-3) in vitro specifically cleaved chicken and human ikappab-alpha at a conserved asp-ser sequence.Therefore, cleavage of I_B-_ by a CPP32-like protease could create what is sometimes called a super-repressor form of I_B-_ (20). That is, cleavage by CPP32 would block the ability of I_B-_ to undergo signal-induced degradation by removing the sites of signal-induced ubiquitination and by likely disrupting the ability of I_B-_ to become phosphorylated at critical Ser residues.

CASP3 down-regulates the activity of PARP1 by cleavage.
  Evidence (PMID 11907276; Mus musculus, L-929 cell): Caspase-3 cleaves parp-1. During cd95-mediated apoptosis proteolytic inactivation of parp-1 by caspases prevents atp depletion and thereby ensures the execution of the apoptotic process

CASP3 up-regulates CASP6 by cleavage.
  Evidence (PMID 9922454; Homo sapiens): Caspase-3 is required for the activation of caspases 6

CASP3 up-regulates the activity of BAD by cleavage.
  Evidence (PMID 15231831; Homo sapiens, neuron): Casp3 cleaves bad at asp-61. In addition, caspases convert bad(l) into a pro-death fragment that resembles the short splice variant.

MAPK8 (Mitogen-activated protein kinase 8) destabilizes BCL2L11 by phosphorylation at Ser69 (GPLAPPAsPGPFATR).
  Evidence (PMID 15486195; Mus musculus): Ser69 can also be phosphorylated by JNK and p38MAPK at least in vitro. Phosphorylation of BimEL on Ser69 promotes its ubiquitination.
  Evidence (PMID 18174237; Homo sapiens): Constitutive activation of the c-jun n-terminal kinase (jnk) pathway in sup-t1 cells promoted phosphorylation and degradation of bimel via the proteosome.

MAPK8 up-regulates BCL2L11 by phosphorylation at Thr116 (SCDKSTQtPSPPCQA).
  Evidence (PMID 12591950; Homo sapiens; The effect has been demonstrated using O43521-2): Here, we demonstrate that jnk phosphorylates two members of the bh3-only subgroup of bcl2-related proteins (bim and bmf) that are normally sequestered by binding to dynein and myosin v motor complexes. Phosphorylation by jnk causes release from the motor complexes
  Evidence (PMID 18498746; Homo sapiens): Jnk phosphorylates two members of the bh3-only sub of bcl2-related proteins (bim and bmf).
  Evidence (PMID 12591950; Homo sapiens): Jnk phosphorylates two members of the bh3-only sub of bcl2-related proteins (bim and bmf).

MAPK8 up-regulates the activity of AP1 (complex) by phosphorylation at Ser73 (VGLLKLAsPELERLI), Ser63 (KNSDLLTsPDVGLLK).
  Evidence (PMID 8137421; Chlorocebus aethiops, COS-7 cell): JNK1 binds to the c-Jun transactivation domain and phosphorylates it on Ser-63 and Ser-73. The effect on AP-1 transcriptional activity results, in part, from enhanced phosphorylation of the c-Jun NH2-terminal activation domain.
  Evidence (PMID 8137421; Chlorocebus aethiops, COS cell): The jnk-mediated phosphorylation of both ser63 and ser73 within the transactivation domain of c-jun potentiates its transcriptional activity.

MAPK8 up-regulates IRF3 by phosphorylation at Ser173 (PCPQPLRsPSLDNPT).
  Evidence (PMID 19153595; Homo sapiens): In this study, we show that another kinase, c-jun-nh(2)-terminal kinase (jnk), phosphorylates irf3 on its n-terminal serine 173 residuejnk1 can synergize the action of irf3(5d), but not the s173a-irf3(5d) mutant

MAPK8 up-regulates the activity of BID by phosphorylation at Thr59 (EGYDELQtDGNRSSH).
  Evidence (PMID 25077544; Homo sapiens): (b) Phosphorylation of Bid at Thr59 by JNK1 and JNK2 (in vitro kinase assay).

MAPK8 up-regulates the activity of BCL2L11 by phosphorylation at Ser77 (PGPFATRsPLFIFMR).
  Evidence (PMID 12818176; Mus musculus): Mitochondrially localized JNKs but not their upstream activators MLKs or MKKs phosphorylated BIMEL at Ser65, potentiating its cytotoxicity without altering its subcellular distribution or integration into mitochondrial membranes. JNKs specifically phosphorylate BIMEL at Ser55, 65, and/or 73

MAPK8 down-regulates BCL2L1 by phosphorylation at Ser62 (PSWHLADsPAVNGAT).
  Evidence (PMID 12633850; Homo sapiens, prostate gland cancer cell): By site-directed mutagenesis studies, we have identified that serine 62 is the necessary site for taxol- or 2-me-induced bcl-xl phosphorylation in prostate cancer cells. Further studies with the inhibitor of jun kinase (jnk) and phosphorylation mutant of bcl-xl reveal the augmentative role of jnk-mediated bcl-xl phosphorylation in apoptosis of prostate cancer cells. In summary, our studies suggest that the phosphorylation of bcl-xl by stress response kinase signaling might oppose the anti-apoptotic function of bcl-xl to permit prostate cancer cells to die by apoptosis

MAPK8 down-regulates BCL2L11 by phosphorylation.
  Evidence (PMID 18174237; Homo sapiens, T-lymphocyte, leukemia cell): Constitutive activation of the c-jun n-terminal kinase (jnk) pathway in sup-t1 cells promoted phosphorylation and degradation of bimel via the proteosome.

MAPK8 up-regulates MCL1 by phosphorylation at Thr163 (TDGSLPStPPPAEEE).
  Evidence (PMID 12223490; Homo sapiens): We found that jnk phosphorylated ser-121 and thr-163 of mcl-1 in response to stimulation with h(2)o(2) and that transfection of unphosphorylatable mcl-1 resulted in an enhanced anti-apoptotic activity in response to stimulation with h(2)o(2). Jnk-dependent phosphorylation and thus inactivation of mcl-1 may be one of the mechanisms through which oxidative stress induces cellular damage.
  Evidence (PMID 18676833; Homo sapiens, breast cancer cell): Mcl-1 can be rapidly degraded by certain death-inducing signals, but it is able to be readily induced by diverse survival cytokines such as epidermal growth factor, vascular endothelial growth factor, granulocyt-macrophage colony-stimulating factor, and interleukin 3 through phosphatidy-linositol-3-oh kinase/akt, mek/mapk, or janus-activated kinase/stat signaling cascades

MAPK8 down-regulates BCL2 by phosphorylation at Thr69 (SRDPVARtSPLQTPA).
  Evidence (PMID 10567572; Homo sapiens): G(2)/m-phase cells proved more susceptible to death signals, and phosphorylation of bcl-2 appeared to be responsible, as a ser70ala substitution restored resistance to apoptosis. We noted that ask1 and jnk1 were normally activated at g(2)/m phase, and jnk was capable of phosphorylating bcl-2..
  Evidence (PMID 10567572; Homo sapiens): Jnk was capable of phosphorylating bcl-2. Phosphorylation of bcl-2 inactivates the molecule
  Evidence (PMID 18570871; Homo sapiens): Together, our findings demonstrate that jnk1-mediated multisite phosphorylation of bcl-2 stimulates starvation-induced autophagy by disrupting the bcl-2/beclin 1 complex.

MAPK8 down-regulates the activity of BCL2 by phosphorylation at Ser87 (AAAGPALsPVPPVVH).
  Evidence (PMID 18570871; Homo sapiens): Jnk1-mediated phosphorylation of bcl-2 regulates starvation-induced autophagy.
  Evidence (PMID 10567572; Homo sapiens): Jnk1-mediated phosphorylation of bcl-2 regulates starvation-induced autophagy.

MAPK8 up-regulates ATF2 by phosphorylation at Thr71 (IVADQTPtPTRFLKN), Thr69 (SVIVADQtPTPTRFL).
  Evidence (PMID 7824938; Homo sapiens): Activating transcription factor-2 (atf2) was found to be a target of the jnk signal transduction pathway. Atf2 was phosphorylated by jnk on two closely spaced threonine residues within the nh2-terminal activation domain.
  Evidence (PMID 7737130; Homo sapiens): Stimulation of atf-2-dependent transactivation by genotoxic agents requires the presence of threonines 69 and 71 located in the n-terminal transactivation domain. These sites are the target of p54 and p46 stress-activated protein kinases (sapks) which bind to, and phosphorylate atf-2 in vitro.

MAPK8 up-regulates BAX (indirect).
  Evidence (PMID 15071501; Homo sapiens; JNK-mediated phosphorylation of 14-3-3 at Ser184 reduces its affinity for Bax.): We demonstrate that jnk-mediated phosphorylation of 14-3-3 induces the release of bax from 14-3-3 and triggers its translocation to the mitochondria here we demonstrate that activated jnk promotes bax translocation to mitochondria through phosphorylation of 14-3-3, a cytoplasmic anchor of bax. Phosphorylation of 14-3-3 led to dissociation of bax from this protein.

MAPK8 down-regulates BAD by phosphorylation.
  Evidence (PMID 14967141; Homo sapiens): Jnk phosphorylates bad at threonine 201, thereby inhibiting bad association with the antiapoptotic molecule bcl-x(l)

MAPK8 up-regulates BCL2 by phosphorylation at Ser70 (RDPVARTsPLQTPAA).
  Evidence (PMID 10567572; Homo sapiens): G(2)/m-phase cells proved more susceptible to death signals, and phosphorylation of bcl-2 appeared to be responsible, as a ser70ala substitution restored resistance to apoptosis. We noted that ask1 and jnk1 were normally activated at g(2)/m phase, and jnk was capable of phosphorylating bcl-2..
  Evidence (PMID 18570871; Homo sapiens): Together, our findings demonstrate that jnk1-mediated multisite phosphorylation of bcl-2 stimulates starvation-induced autophagy by disrupting the bcl-2/beclin 1 complex.

MAP2K6 (Dual specificity mitogen-activated protein kinase kinase 6) up-regulates the activity of p38 (protein family).
  Evidence (PMID 9430721; Chlorocebus aethiops): The p38 MAP kinase kinase MKK6 is identified as a common activator of p38 alpha, p38 beta 2, and p38 gamma MAP kinase isoforms
  Evidence (PMID 10480932; Homo sapiens): P38 mitogen-activated protein kinase, and its direct activator MKK6 are rapidly activated in response to TGF-beta.

MAP2K6 up-regulates the activity of MAP2K6 by phosphorylation.
  Evidence (PMID 10347227; Homo sapiens, HEK-293 cell): However, the autocatalytic activities of both mkk6 and mkk7 were enhanced by their coexpression with either mekk3 or mekk2.

CASP6 (Caspase-6) up-regulates CASP8 by cleavage.
  Evidence (PMID 11455969; Homo sapiens): This pathway can either be ampli?ed By caspase- 8-mediated cleavage of bid and by the downstream, caspase-6- mediated cleavage of caspase-8.

CASP6 up-regulates the activity of N (Nucleoprotein, Severe acute respiratory syndrome-related coronavirus) by cleavage at Asp400 (VTLLPAAdMDDFSRQ), Asp403 (LPAADMDdFSRQLQN).
  Evidence (PMID 18155731; Chlorocebus aethiops, Vero cell): Caspase-6 is activated through the intrinsic pathway and mediates C-terminal cleavage of SARS-CoV N at residues 400 and 403

S (Spike glycoprotein, Severe acute respiratory syndrome-related coronavirus) up-regulates Apoptosis (phenotype) (indirect).
  Evidence (PMID 16310778; Chlorocebus aethiops, Vero cell): We demonstrated that the adenovirus-mediated over-expression of SARS-CoV spike (S) protein and its C-terminal domain (S2) induce apoptosis in Vero E6 cells in a time- and dosage-dependent manner

S (Spike glycoprotein, Severe acute respiratory syndrome-related coronavirus) up-regulates the quantity of TNF (indirect).
  Evidence (PMID 17412287; Homo sapiens, macrophage): The ability of S-protein to induce TNF-a

S (Spike glycoprotein, Severe acute respiratory syndrome-related coronavirus) up-regulates the quantity of IL6 (indirect).
  Evidence (PMID 17412287; Homo sapiens, macrophage): The ability of S-protein to induce TNF-a

S (Spike glycoprotein, Severe acute respiratory syndrome-related coronavirus) down-regulates the activity of ACE2 by binding.
  Evidence (PMID 18554741; Chlorocebus aethiops): Cell entry of severe acute respiratory syndrome coronavirus (SARS-CoV) is mediated by the viral spike (S) protein. Amino acids 319-510 on the S protein have been mapped as the receptor-binding domain (RBD), which mediates binding to the SARS-CoV receptor angiotensin converting enzyme 2 (ACE2) on SARS-CoV susceptible cells. Here, we demonstrate that the RBD spike protein alone can be internalized together with ACE2. We propose that after binding to ACE2, the RBD spike protein activates the ACE2 mediated cellular endocytosis signal pathway, by which SARS-CoV enters the susceptible cells.
  Evidence (PMID 14670965; Homo sapiens): The coronavirus spike (S) protein mediates infection of receptor-expressing host cells and is a critical target for antiviral neutralizing antibodies. Angiotensin-converting enzyme 2 (ACE2) is a functional receptor for the coronavirus (severe acute respiratory syndrome (SARS)-CoV) that causes SARS. Here we demonstrate that a 193-amino acid fragment of the S protein (residues 318-510) bound ACE2 more efficiently than did the full S1 domain (residues 12-672). Smaller S protein fragments, expressing residues 327-510 or 318-490, did not detectably bind ACE2.
  Evidence (PMID 16988814; Homo sapiens): In acute lung injury, such as acid aspiration, pneumonia, or sepsis, the generation of ANG II from ANG I is enhanced by ACE, and ANG II induces acute lung failure through stimulation of the AT1 receptor, while ACE2 and ANG II type 2 receptor negatively regulate this pathway and protect from acute lung failure. On the other hand, SARS-CoV infection is mediated through binding of the SARS-Spike protein to ACE2 or L-SIGN and down-regulates the protective molecule ACE2, and thus leads to severe lung injury and acute lung failure

S (Spike glycoprotein, Severe acute respiratory syndrome-related coronavirus) increases the expression of HSPA5 by transcriptional regulation (indirect).
  Evidence (PMID 16940539; Homo sapiens): Perturbation of the function of endoplasmic reticulum (ER) causes stress leading to the activation of cell signaling pathways known as the unfolded protein response (UPR). Severe acute respiratory syndrome (SARS) coronavirus (SARS-CoV) uses ER as a site for synthesis and processing of viral proteins. In this report, we demonstrate that infection with SARS-CoV induces the UPR in cultured cells. A comparison with M, E, and NSP6 proteins indicates that SARS-CoV spike (S) protein sufficiently induces transcriptional activation of several UPR effectors, including glucose-regulated protein 78 (GRP78), GRP94, and C/EBP homologous protein.

S (Spike glycoprotein, Severe acute respiratory syndrome-related coronavirus) increases the expression of DDIT3 by transcriptional regulation (indirect).
  Evidence (PMID 16940539; Homo sapiens): Perturbation of the function of endoplasmic reticulum (ER) causes stress leading to the activation of cell signaling pathways known as the unfolded protein response (UPR). Severe acute respiratory syndrome (SARS) coronavirus (SARS-CoV) uses ER as a site for synthesis and processing of viral proteins. In this report, we demonstrate that infection with SARS-CoV induces the UPR in cultured cells. A comparison with M, E, and NSP6 proteins indicates that SARS-CoV spike (S) protein sufficiently induces transcriptional activation of several UPR effectors, including glucose-regulated protein 78 (GRP78), GRP94, and C/EBP homologous protein.

S (Spike glycoprotein, Severe acute respiratory syndrome-related coronavirus) up-regulates the activity of EIF2AK3 (indirect).
  Evidence (PMID 16940539; Homo sapiens): SARS-CoV S protein specifically activated PERK but did not significantly affect IRE1/XBP1 or ATF6.

S (Spike glycoprotein, Severe acute respiratory syndrome-related coronavirus) represses the expression of ATF6 by transcriptional regulation (indirect).
  Evidence (PMID 31226023; Homo sapiens): Activation of the ATF6 pathway by HCoV infection is less studied, and most studies have relied on indirect methods, such as luciferase reporter, due to the lack of a specific antibody. No ATF6 cleavage was detected in cells infected with SARS-CoV, and overexpression of SARSCoV S protein failed to activate ATF6 luciferase reporter.

GRB2 (Growth factor receptor-bound protein 2) up-regulates the activity of SOS1 by relocalization.
  Evidence (PMID 10570290; Homo sapiens, U-937 cell; GRB2 associated guanine nucleotide exchange factor Sos activates Ras through the exchange of GDP for GTP): Grb2 binds and activates sos, which then activates ras, and this activates p110 independently of p85.
  Evidence (PMID 8479541; Homo sapiens; GRB2 associated guanine nucleotide exchange factor Sos activates Ras through the exchange of GDP for GTP): Furthermore, our results indicate that the interaction domains of sos1 and grb2 have evolved so as to bind ligands not with maximal strength but with specificities and affinities that maintain cooperativity. Grb2 binds and activates sos, which then activates ras, and this activates p110 independently of p85.
  Evidence (PMID 23452850; Mus musculus, embryonic cell line; GRB2 associated guanine nucleotide exchange factor Sos activates Ras through the exchange of GDP for GTP): Interaction domains of sos1/grb2 are finely tuned for cooperative control of embryonic stem cell fate.

CSNK2A1 (Casein kinase II subunit alpha) down-regulates the activity of G3BP1 by phosphorylation at Ser149 (VTEPQEEsEEEVEEP).
  Evidence (PMID 27920254; Homo sapiens, U2-OS cell): We also show that casein kinase 2 phosphorylates G3BP1 at serine 149 in vitro and in cells. These data support a role for casein kinase 2 in regulation of protein synthesis by downregulating stress granule formation through G3BP1.CK2 regulates SG disassembly during stress recovery.G3BP1 is among the strongest SG nucleating proteins, and previous work indicated that G3BP1 phosphorylation at S149 restricts stress granule assembly by partly inhibiting G3BP1 oligomerization

CSNK2A1 destabilizes ATF4 by phosphorylation at Ser215 (IKEEDTPsDNDSGIC).
  Evidence (PMID 23123191; Homo sapiens, HeLa cell): By using mutants of ATF4 we identified serine 215 as the main CK2 phosphorylation site. The ATF4 S215A mutant turned out to be more stable than the wild-type form.

CSNK2A1 up-regulates AKT (protein family) by phosphorylation at Ser129 (SGSPSDNsGAEEMEV).
  Evidence (PMID 15818404; Homo sapiens, JURKAT cell): Akt/pkb ser129 is phosphorylated by ck2 in vitro and in vivo;(4) such a phosphorylation of activated akt/pkb correlates with a further increase in catalytic activity.
  Evidence (PMID 21735093; Homo sapiens, HEK-293 cell): CK2 hyperactivates AKT by phosphorylation at Ser129

CSNK2A1 down-regulates DDX58 by phosphorylation at Thr770 (DSILRLQtWDEAVFR), Ser855 (PKPKQFSsFEKRAKI), Ser854 (HPKPKQFsSFEKRAK).
  Evidence (PMID 21068236; Homo sapiens): Threonine at amino acid (aa) 770 and serine at aa 854 to 855 of rig-i are phosphorylated by casein kinase ii (ck2) in the resting state of the cell and dephosphorylated when cells are infected by rna virus. Mutation at aa position 770 or 854 to 855 of rig-i renders it constitutively active
  Evidence (PMID 21068236; Homo sapiens): Phosphorylation of rig-i by casein kinase ii inhibits its antiviral response. Threonine at amino acid (aa) 770 and serine at aa 854 to 855 of rig-i are phosphorylated by casein kinase ii (ck2)

CSNK2A1 up-regulates the activity of BID by phosphorylation at Ser64 (LQTDGNRsSHSRLGR), Thr59 (EGYDELQtDGNRSSH).
  Evidence (PMID 11583622; Homo sapiens, HeLa cell): Here we report that Bid is phosphorylated by casein kinase I (CKI) and casein kinase II (CKII). Inhibition of CKI and CKII accelerated Fas-mediated apoptosis and Bid cleavage, whereas hyperactivity of the kinases delayed apoptosis.   These results suggest that residues S61, S64, and to a much lesser extent T58 are sites of phosphorylation of Bid.

CSNK2A1 down-regulates the activity of DDIT3 by phosphorylation at Ser30 (EDLQEVLsSDENGGT), Ser31 (DLQEVLSsDENGGTY), Ser15 (FSFGTLSsWELEAWY), Ser14 (PFSFGTLsSWELEAW).
  Evidence (PMID 12876286; Homo sapiens, HeLa cell): CHOP transcription factor phosphorylation by casein kinase 2 inhibits transcriptional activation.   The serine to alanine substituted site CHOP mutant was not phosphorylated by CK2, indicating that serines 14–15 and 30–31 of CHOP are the CK2 phosphoacceptor sites

CSNK2A1 down-regulates NFKBIA by phosphorylation at Ser293 (EESYDTEsEFTEFTE), Ser288 (PESEDEEsYDTESEF), Thr291 (EDEESYDtESEFTEF), Ser283 (NLQMLPEsEDEESYD).
  Evidence (PMID 8622692; Homo sapiens, T-lymphocyte): Casein kinase ii phosphorylates i kappa b alpha at s-283, s-289, s-293, and t-291 and is required for its degradation.

CSNK2A1 destabilizes NFKBIA by phosphorylation at Ser36 (RHDSGLDsMKDEEYE), Ser32 (LLDDRHDsGLDSMKD).
  Evidence (PMID 10398585): Serine 32 and serine 36 of IkappaBalpha are directly phosphorylated by protein kinase CKII in vitro Phosphorylation of IkappaBalpha at serine 32 (S32) and serine 36 (S36) is necessary for this stimuli-induced degradation

CSNK2A1 down-regulates EIF4EBP1 by phosphorylation at Ser112 (KRAGGEEsQFEMDI).
  Evidence (PMID 12588975; Homo sapiens): Phosphorylation at s112 directly affects binding of 4e-bp1 to eif4e without influencing phosphorylation of other sites.

CSNK2A1 up-regulates the activity of ACE by phosphorylation at Ser1299 (SHGPQFGsEVELRHS).
  Evidence (PMID 12386153; Sus scrofa, endothelial cell): CK2 coprecipitated with ACE from endothelial cells, and CK2 phosphorylated both ACE and a peptide corresponding to the cytoplasmic tail. Mutation of serine(1270) within the CK2 consensus sequence almost abolished ACE phosphorylation. These results indicate that the CK2-mediated phosphorylation of ACE regulates its retention in the plasma membrane and may determine plasma ACE levels.

BAX (Apoptosis regulator BAX) up-regulates Apoptosis (phenotype) (indirect).
  Evidence (PMID 23567751; Homo sapiens): The mitochondrial pathway of apoptosis proceeds when the outer mitochondrial membrane (OMM) is compromised by the pro-apoptotic BCL-2 family members, BAK and BAX. Once activated, BAK and BAX form proteolipid pores in the OMM leading to mitochondrial outer membrane permeabilization (MOMP), and the release of inner membrane space proteins, such as cytochrome c, which promotes caspase activation.

BAX up-regulates CYCS (indirect).
  Evidence (PMID 18097445; Homo sapiens): This process of mitochondrial outer membrane permeabilization (momp) results in the release of cycs.it is commonly thought that bax and bak form pores in membranes

BAX up-regulates CYCS by relocalization.
  Evidence (PMID 10629050; Homo sapiens; Translocation from Mitochondria to Cytosol): The integration of bax oligomers in the outer mitochondrial membrane is followed by cytochrome crelease

BAX up-regulates the activity of BAX by binding.
  Evidence (PMID 10629050; Homo sapiens; Following Bid-induced conformational change): Following bid-induced conformational change, bax oligomerizes and inserts tightly within the outer mitochondrial membrane. The integration of bax in the outer mitochondrial membrane is followed by cytochrome crelease

BAX down-regulates the activity of BCL2 by binding.
  Evidence (PMID 8358790): Bax shows extensive amino acid homology with Bcl-2 and forms homodimers and heterodimers with Bcl-2 in vivo. When Bax predominates, programed cell death is accelerated, and the death repressor activity of Bcl-2 is countered.

MCL1 (Induced myeloid leukemia cell differentiation protein Mcl-1) down-regulates BAX by binding.
  Evidence (PMID 17289999; Homo sapiens): Which of the multiple pro-survival proteins that can bind Bax (fig. S15A) can functionally restrain it? Mcl-1 must, because neutralizing Mcl-1 by enforced Noxa expression rendered MEFs containing only Bax (Bak KO cells) sensitive to the Bad BH3 mimetic ABT-737 (Fig. 4A), which inactivates Bcl-2, Bcl-xL, and Bcl-w

SOS1 (Son of sevenless homolog 1) up-regulates KRAS as a guanine nucleotide exchange factor.
  Evidence (PMID 25624485; Homo sapiens; Ras proteins bind GDP/GTP and possess intrinsic GTPase activity.): Because the KRAS-GDP to KRAS-GTP transition catalyzed by the GEF, son of sevenless 1 (SOS1), represents the rate-limiting step for nucleotide exchange, disrupting the activating SOS1/KRAS protein interaction has also been the focus of drug development efforts

EP300 (Histone acetyltransferase p300) stabilizes SMAD3 by acetylation at Lys378 (TIRMSFVkGWGAEYR).
  Evidence (PMID 16862174; Homo sapiens): Smad proteins are crucial for the intracellular signaling of transforming growth factor-beta (TGF-beta). Upon their receptor-induced activation, Smad proteins are phosphorylated and translocated to the nucleus to activate the transcription of a select set of target genes. Here, we show that the co-activator p300/CBP bound and acetylated Smad3 as well as Smad2 in vivo, and that the acetylation was stimulated by TGF-beta.A major acetylation site of Smad3 by p300/CBP is Lys-378 in the MH2 domain (Smad3C) known to be critical for the regulation of transcriptional activity.

EP300 stabilizes XBP1 by acetylation.
  Evidence (PMID 20955178; Homo sapiens, HEK-293 cell): P300 increases the acetylation and protein stability of XBP1s, and enhances its transcriptional activity, whereas SIRT1 deacetylates XBP1s and inhibits its transcriptional activity.. The mRNA encoding the active spliced form of XBP1 (XBP1s) is generated from the unspliced form by IRE1 (inositol-requiring enzyme 1) during the UPR.

EP300 up-regulates the activity of EP300 by acetylation.
  Evidence (PMID 28045112; Homo sapiens, RAW-264.7 cell): Brd3 interacts with both IRF3 and p300, increases p300-mediated acetylation of IRF3, and enhances the association of IRF3 with p300 upon virus infection. Brd3 enhances p300-mediated acetylation of IRF3 Importantly, Brd3 promotes the recruitment of IRF3/p300 complex to the promoter of Ifnb1, and increases the acetylation of histone3/histone4 within the Ifnb1 promoter, leading to the enhancement of type I interferon production.

EP300 up-regulates SMAD7 by acetylation at Lys70 (GKAVRGAkGHHHPHP), Lys64 (RAGCCLGkAVRGAKG).
  Evidence (PMID 15831498; Homo sapiens): Here we present evidence that smad7 interacts with the transcriptional coactivator p300, resulting in acetylation of smad7 on two lysine residues in its n terminus. Acetylation or mutation of these lysine residues stabilizes smad7 and protects it from tgfbeta-induced degradation. we have recently shown that smad7 is acetylated on lysine residues 64 and 70 by p300
  Evidence (PMID 12408818; Homo sapiens): Here we present evidence that smad7 interacts with the transcriptional coactivator p300, resulting in acetylation of smad7 on two lysine residues in its n terminus. Acetylation or mutation of these lysine residues stabilizes smad7 and protects it from tgfbeta-induced degradation. we have recently shown that smad7 is acetylated on lysine residues 64 and 70 by p300

FADD (FAS-associated death domain protein) up-regulates the activity of CASP8 by binding.
  Evidence (PMID 11717445; Homo sapiens): Fadd recruits caspase-8 through homotypic interactions of death-effector domains (deds), leading to caspase-8 activation and apoptosis. In turn, fadd recruits the zymogen form of the apoptosis-initiating protease caspase-8, through homophilic interaction of death effector domains.

FADD up-regulates the activity of RIPK1 by binding.
  Evidence (PMID 21525013; Homo sapiens): Rip1 is required for the formation of a rip1/fadd/caspase-8 complex that drives caspase-8 activation, cleavage of bid into tbid, mitochondrial outer membrane permeabilization, full activation of caspase-3 and caspase-dependent apoptosis. Tweak induces assembly of a death-signaling complex containing rip1, fadd, and caspase-8
  Evidence (PMID 22890322; Homo sapiens): Rip1 is required for the formation of a rip1/fadd/caspase-8 complex that drives caspase-8 activation, cleavage of bid into tbid, mitochondrial outer membrane permeabilization, full activation of caspase-3 and caspase-dependent apoptosis. Tweak induces assembly of a death-signaling complex containing rip1, fadd, and caspase-8

RIPK1 (Receptor-interacting serine/threonine-protein kinase 1) up-regulates the activity of IKK-complex (complex) by binding.
  Evidence (PMID 10795740; Mus musculus, fibroblast): We found that TNF-R1-mediated IKK activation requires both RIP and TRAF2 proteins. Although TRAF2 or RIP can be independently recruited to the TNF-R1 complex, neither one of them alone is capable of transducing the TNF signal that leads to IKK activation

RIPK1 up-regulates the activity of FAS by binding.
  Evidence (PMID 18545270; Homo sapiens): The death domain of the rip1 kinase binds to death receptors such as fas that is required for caspase 8 activation and apoptosis

RIPK1 up-regulates the activity of CASP8 by binding.
  Evidence (PMID 12887920; Homo sapiens): Tradd and rip1 associate with fadd and caspase-8, forming a cytoplasmic complex
  Evidence (PMID 21525013; Homo sapiens): Degradation of ciaps triggers the release of receptor interacting protein kinase (ripk1) from tnf receptor i (tnfr1) to form a caspase-8 activating complex

RIPK1 up-regulates the activity of TRAF6 by binding.
  Evidence (PMID 20404851; Homo sapiens): Collectively, TRIF forms a multiprotein signaling complex along with TRAF6, TRADD, Pellino-1 and RIP1 for the activation of TAK1, which in turn activates the NF-_B and MAPK pathways.

RIPK1 up-regulates the activity of TBK1 by phosphorylation.
  Evidence (PMID 36198273; Homo sapiens): Additionally, RIPK1-dependent hyper-phosphorylation of TBK1 in Casp8 Ripk3 cells occurred during MNV-1 infection (Figure 4F). RIPK1 and its kinase activity were required to promote increased TBK1 phosphorylation in the absence of caspase-8 (Figure 3E), suggesting that RIPK1 may promote TBK1 activation.

RIPK1 up-regulates the activity of MAP3K7 by binding.
  Evidence (PMID 21133840; Homo sapiens): RIP-1 recruitment of MEKK-3 and transforming growth factor-beta (TGFbeta)-activated kinase (TAK1) subsequently activates the IKK (inhibitor of κB kinase) complex

Genes: 3a, 3b, 6, 7a, 7b, 8a, 8b, 9b, ACE, ACE2, AGT, AGTR1, AGTR2, AKT1, AKT2, AKT3, AP2A2, AP2B1, AP2M1, AP2S1, APAF1, ATF2, ATF4, ATF6, BAD, BAX, BCL2, BCL2L1, BCL2L11, BID, CASP1, CASP3, CASP6, CASP8, CASP9, CCL2, CHUK, CLTA, CLTB, CLTC, CLTCL1, CREB1, CSNK2A1, CTSB, CTSL, CYCS, DDIT3, DDX1, DDX21, E, EGF, EGFR, EIF2AK2, EIF2AK3, EIF2S1, EIF4E, EIF4EBP1, EP300, ERN1, FADD, FAS, FASLG, FLNA, FOS, G3BP1, G3BP2, GRB2, HSPA5, IFIH1, IFITM1, IFITM2, IFITM3, IFITM5, IFNA1, IFNA10, IFNA14, IFNA16, IFNA17, IFNA2, IFNA21, IFNA4, IFNA5, IFNA6, IFNA7, IFNA8, IFNAR1, IFNAR2, IFNB1, IFNK, IFNW1, IKBKB, IKBKE, IKBKG, IL18, IL1B, IL6, IRF3, IRF9, JAK1, JUN, KRAS, LARP4B, M, MAP2K1, MAP2K2, MAP2K3, MAP2K4, MAP2K6, MAP2K7, MAP3K1, MAP3K7, MAPK1, MAPK10, MAPK11, MAPK12, MAPK13, MAPK14, MAPK3, MAPK8, MAPK9, MAS1, MAVS, MCL1, MYD88, N, NFKB1, NFKBIA, NLRP3, ORF4b, PABPC1, PARP1, PI4KB, PIK3CA, PIK3R1, PPP1CC, PPP1R15A, PPP2CA, PRKACA, PYCARD, RACK1, RAF1, RELA, REN, RIGI, RIPK1, S, SACM1L, SDCBP, SERPINE1, SMAD3, SMAD4, SMAD7, SOS1, STAT1, STAT2, STING1, TBK1, TGFB1, TGFB2, TGFB3, TGFBR1, TGFBR2, TICAM1, TLR1, TLR10, TLR2, TLR3, TLR4, TLR5, TLR6, TLR7, TLR8, TLR9, TMPRSS2, TNF, TNFRSF1A, TRADD, TRAF3, TRAF6, TYK2, XBP1, rep

Pathway: COVID-19 Causal Network (part 5 of 6)
SIGNOR pathway: SIGNOR-CCNView